Reaction: Morphine + UDP-glucuronate <=> Morphine-6-glucuronide + UDP
KEGG reaction R08263

[Equation]
Morphine + UDP-glucuronate <=> Morphine-6-glucuronide + UDP

[Compounds]
UDP (C00015, C9H14N2O12P2)
UDP-glucuronate (C00167, C15H22N2O18P2)
Morphine (C01516, C17H19NO3)
Morphine-6-glucuronide (C16578, C23H27NO9)

[Substrate-product pairs]
UDP / UDP-glucuronate (RC00005)
Morphine / Morphine-6-glucuronide (RC00049)

[Pathways]
Drug metabolism - cytochrome P450 (map00982)

[Enzymes]
glucuronosyltransferase (EC 2.4.1.17)

[Orthologs]
glucuronosyltransferase (UGT, K00699): human UGT2B11, UGT2A1, UGT2B28, UGT1A10, UGT1A8, UGT1A7, UGT1A6, UGT1A5, UGT1A9, UGT1A4, UGT1A1, UGT1A3, UGT2A2, UGT2B4, UGT2B7, UGT2B10, UGT2B15, UGT2B17, UGT2A3

[Comment]
UGT2B7
